Relations of Homo sapiens oseltamivir acid in Comparative Toxicogenomics Database, through Pathway Commons

oseltamivir acid is produced from oseltamivir.